# (Gal)1 (GalNAc)1 (GlcNAc)4 (LFuc)1 (Man)3 (S)1 (Asn)1
KEGG glycan G11967

Properties:
- Mass: 1890.8 (Asn)
- Composition: (Gal)1 (GalNAc)1 (GlcNAc)4 (LFuc)1 (Man)3 (S)1 (Asn)1

Cross-references:
- CCSD
- GlyTouCan: G08185DV
- JCGGDB: JCGG-STR006629
